An enzyme

Name of this enzyme: Deleted entry
EC 3.5.1.34
Class: Hydrolases > Acting on carbon-nitrogen bonds, other than peptide bonds > In linear amides

Comment
Deleted entry: acetylhistidine deacetylase. Identical with EC 3.4.13.5, Xaa-methyl-His dipeptidase

History
EC 3.5.1.34 created 1972, deleted 1981
